Organism: Arabidopsis thaliana
Source: AraCyc 15.0

Reactions in order:
1. a homogalacturonan + H2O => a homogalacturonan + a homogalacturonan (EC 3.2.1.15)
   enzyme: polygalacturonase, encoded by AT4G32380.1, AT2G26620.1, AT4G35670.1, AT1G23460.1, AT1G10640.1, AT1G70500.1, AT2G40310.1, AT2G43880.1, AT5G48140.1, AT2G43860.1, AT2G43890.1, AT3G57510.1, AT2G43870.1, AT3G07850.1, AT4G32370.1, AT1G48100.1, AT4G20040.1, AT1G78400.1, AT1G80140.1, AT3G26610.1, AT3G15720.1, AT5G44840.1, AT1G02460.1, AT1G05660.1, AT5G17200.1, AT3G07820.1, AT1G80170.1, AT1G56710.1, AT1G02790.1, AT2G15450.1, AT5G44830.1, AT2G33160.1, AT2G41850.1, AT2G15470.1, AT4G01890.1, AT3G07840.1, AT1G65570.1, AT4G18180.1, AT1G05650.1, AT1G17150.1, AT2G15460.1, AT1G43100.1, AT4G32375.1, AT1G43080.1, AT3G07830.1, AT3G07970.1, AT5G14650.1, AT5G39910.1, AT3G14040.1, AT1G43090.1, AT1G60590.1, AT4G13760.1, AT5G27530.1; evidence: computational
   enzyme: endopolygalacturonase, encoded by AT4G20050.5, AT3G59850.2, AT1G33590.2; evidence: computational
   enzyme: polygalacturonase, encoded by AT4G20050.1; evidence: experimental, PMID 14551328
2. methyl-esterified homogalacturonan + H2O => a homogalacturonan + methanol (EC 3.1.1.11)
   enzyme: pectinesterase, encoded by AT4G03930.1, AT5G47500.1, AT3G27980.1, AT5G07410.1, AT1G05310.1, AT5G07420.1, AT5G07430.1, AT5G04970.1, AT1G11370.1, AT3G60730.1, AT1G11580.2, AT5G19730.1, AT5G61680.1, AT3G10720.2, AT5G53370.2, AT3G49220.3, AT5G27870.1; evidence: computational
   enzyme: pectinesterase, encoded by AT1G69940.1; evidence: computational, experimental, PMID 16564517
   enzyme: pectin pectylhydrolase, encoded by AT3G14310.1; evidence: computational, PMID 9767082. Note: calculated pI is 9.8.
   enzyme: pectinesterase, encoded by AT1G53830.1; evidence: computational, PMID 8666246
   enzyme: pectinesterase, encoded by AT5G55590.1; evidence: computational, experimental, PMID 16980565

Genes (77): AT4G32380, AT2G26620, AT4G35670, AT1G23460, AT1G10640, AT1G70500, AT2G40310, AT2G43880, AT5G48140, AT2G43860, AT2G43890, ADPG1, AT2G43870, AT3G07850, AT4G32370, AT1G48100, AT4G20040, AT1G78400, AT1G80140, AT3G26610, AT3G15720, AT5G44840, AT1G02460, AT1G05660, AT5G17200, AT3G07820, AT1G80170, QRT3, AT1G56710, AT3G59850, PGA4, AT2G15450, AT1G33590, AT5G44830, AT2G33160, PGAZAT, AT2G15470, AT4G01890, AT3G07840, AT1G65570, AT4G18180, AT1G05650, AT1G17150, AT2G15460, AT1G43100, AT4G32375, AT1G43080, AT3G07830, QRT2, AT5G14650, AT5G39910, AT3G14040, AT1G43090, AT1G60590, AT4G13760, AT5G27530, AT4G03930, PME5, AT3G27980, PPME1, AT5G07410, AT1G05310, AT5G07420, AT5G07430, AT5G04970, AT1G11370, AT3G60730, PMEPCRA, PME3, AT5G19730, AT5G61680, AT3G10720, PME2, PMEPCRF, QRT1, AT3G49220, AT5G27870

This is the pathway homogalacturonan degradation

Identifier: PWY-1081
Synonyms: pectin degradation
Pathway class: Glycan Degradation; Pectin Degradation
Evidence: experimental
References: PMID 11554482, 11943159, 9625687, 1392611, 9767082

Summary:
Homogalacturonan (HGA) is a linear chain of 1,4-linked a-D-galacturonic acid residues in which some of the carboxyl groups are methyl esterified. HGA accounts for up to 60% of the pectin found in primary cell walls of all plants. The pectin network is systematically disassembled during many stages of plant development, especially those that require cell separation including fruit ripening, organ abscission, pod and anther dehiscence, and pollen grain maturation. Two major steps are involved in the homogalacturonan disassembling process that requires a methylesterase and a polygalacturonase. The methylesterase prepares deesterified domains of homogalacturonan that can become suitable for the action of polygalacturonase and other pectinolytic enzymes. The deesterified domains of homogalacturonan can also be cross-linked with calcium, resulting in gel formation which contributes to intercellular adhesion.
